sepiapterin
organism not stated, Comparative Toxicogenomics Database, MeSH C016727

Interactions in context:
- Methotrexate inhibits the reaction [sepiapterin inhibits the reaction [2,4-diaminohypoxanthine inhibits the reaction [[Lipopolysaccharides co-treated with IFNG protein] results in increased abundance of Nitrites]]] (PMID 7756597)
- sepiapterin inhibits the reaction [2,4-diaminohypoxanthine inhibits the reaction [[Lipopolysaccharides co-treated with IFNG protein] results in increased abundance of Nitrites]] (PMID 7756597)
